D-alanine degradation in Escherichia coli (strain 55989 / EAEC)

Class: Amino-acid degradation

Sub-pathway: NH(3) and pyruvate from D-alanine
Step 1 of 1: D-amino acid dehydrogenase, gene dadA (EC55989_1284), UniProt B7LGU9, EC 1.4.99.-
  a D-alpha-amino acid + A + H2O = a 2-oxocarboxylate + AH2 + NH4(+) [RHEA:18125]
  Cofactors: FAD
